Regulated entity: Rix1 complex
Type: complex
Organism: Homo sapiens
Identifier: SIGNOR-C373
Members: NOL9, PELP1, WDR18, SENP3, TEX10

Curated causal relations that act on it:
1. LAS1L (Ribosomal biogenesis protein LAS1L) up-regulates the activity of Rix1 complex (complex) by binding.
  Evidence (PMID 22190735; Homo sapiens, HEK-293 cell): LAS1L was first described as a nucleolar protein required for maturation of the 60S preribosomal subunit. In this paper, we demonstrate that LAS1L interacts with PELP1, TEX10, and WDR18, the mammalian homologues of the budding yeast Rix1 complex, along with NOL9 and SENP3, to form a novel nucleolar complex that cofractionates with the 60S preribosomal subunit. our data identify a novel mammalian complex required for 60S ribosomal subunit synthesis, providing further insight into the intricate, yet poorly described, process of ribosome biogenesis in higher eukaryotes.
2. NOL9 (Polynucleotide 5'-hydroxyl-kinase NOL9) is a component of Rix1 complex (complex).
  Evidence (PMID 22190735; Homo sapiens, HEK-293 cell): LAS1L was first described as a nucleolar protein required for maturation of the 60S preribosomal subunit. In this paper, we demonstrate that LAS1L interacts with PELP1, TEX10, and WDR18, the mammalian homologues of the budding yeast Rix1 complex, along with NOL9 and SENP3, to form a novel nucleolar complex that cofractionates with the 60S preribosomal subunit. our data identify a novel mammalian complex required for 60S ribosomal subunit synthesis, providing further insight into the intricate, yet poorly described, process of ribosome biogenesis in higher eukaryotes.
3. PELP1 (Proline-, glutamic acid- and leucine-rich protein 1) is a component of Rix1 complex (complex).
  Evidence (PMID 22190735; Homo sapiens, HEK-293 cell): LAS1L was first described as a nucleolar protein required for maturation of the 60S preribosomal subunit. In this paper, we demonstrate that LAS1L interacts with PELP1, TEX10, and WDR18, the mammalian homologues of the budding yeast Rix1 complex, along with NOL9 and SENP3, to form a novel nucleolar complex that cofractionates with the 60S preribosomal subunit. our data identify a novel mammalian complex required for 60S ribosomal subunit synthesis, providing further insight into the intricate, yet poorly described, process of ribosome biogenesis in higher eukaryotes.
4. SENP3 (Sentrin-specific protease 3) is a component of Rix1 complex (complex).
  Evidence (PMID 22190735; Homo sapiens, HEK-293 cell): LAS1L was first described as a nucleolar protein required for maturation of the 60S preribosomal subunit. In this paper, we demonstrate that LAS1L interacts with PELP1, TEX10, and WDR18, the mammalian homologues of the budding yeast Rix1 complex, along with NOL9 and SENP3, to form a novel nucleolar complex that cofractionates with the 60S preribosomal subunit. our data identify a novel mammalian complex required for 60S ribosomal subunit synthesis, providing further insight into the intricate, yet poorly described, process of ribosome biogenesis in higher eukaryotes.
5. TEX10 (Testis-expressed protein 10) is a component of Rix1 complex (complex).
  Evidence (PMID 22190735; Homo sapiens, HEK-293 cell): LAS1L was first described as a nucleolar protein required for maturation of the 60S preribosomal subunit. In this paper, we demonstrate that LAS1L interacts with PELP1, TEX10, and WDR18, the mammalian homologues of the budding yeast Rix1 complex, along with NOL9 and SENP3, to form a novel nucleolar complex that cofractionates with the 60S preribosomal subunit. our data identify a novel mammalian complex required for 60S ribosomal subunit synthesis, providing further insight into the intricate, yet poorly described, process of ribosome biogenesis in higher eukaryotes.
6. WDR18 (WD repeat-containing protein 18) is a component of Rix1 complex (complex).
  Evidence (PMID 22190735; Homo sapiens, HEK-293 cell): LAS1L was first described as a nucleolar protein required for maturation of the 60S preribosomal subunit. In this paper, we demonstrate that LAS1L interacts with PELP1, TEX10, and WDR18, the mammalian homologues of the budding yeast Rix1 complex, along with NOL9 and SENP3, to form a novel nucleolar complex that cofractionates with the 60S preribosomal subunit. our data identify a novel mammalian complex required for 60S ribosomal subunit synthesis, providing further insight into the intricate, yet poorly described, process of ribosome biogenesis in higher eukaryotes.